Ozone (part 41 of 46)
Homo sapiens, Comparative Toxicogenomics Database, MeSH D010126

- [Air Pollutants results in increased abundance of Ozone] which affects the expression of UGP2 mRNA (PMID 35430440)
- [Volatile Organic Compounds co-treated with Ozone] results in increased expression of UGP2 mRNA (PMID 32699268)
- [Acrolein co-treated with methacrylaldehyde co-treated with alpha-pinene co-treated with Ozone] results in decreased expression of and results in increased oxidation of UHMK1 mRNA (PMID 32699268)
- [Air Pollutants results in increased abundance of [Acrolein co-treated with methacrylaldehyde co-treated with alpha-pinene co-treated with Ozone]] which results in decreased expression of and results in increased oxidation of UHMK1 mRNA (PMID 32699268)
- [Volatile Organic Compounds co-treated with Ozone] results in decreased expression of and results in increased oxidation of UHMK1 mRNA (PMID 32699268)
- [Acrolein co-treated with methacrylaldehyde co-treated with alpha-pinene co-treated with Ozone] results in increased oxidation of UHRF1 mRNA (PMID 32699268)
- [Air Pollutants results in increased abundance of [Acrolein co-treated with methacrylaldehyde co-treated with alpha-pinene co-treated with Ozone]] which results in increased oxidation of UHRF1 mRNA (PMID 32699268)
- [Volatile Organic Compounds co-treated with Ozone] results in increased oxidation of UHRF1 mRNA (PMID 32699268)
- [Acrolein co-treated with methacrylaldehyde co-treated with alpha-pinene co-treated with Ozone] results in increased expression of UIMC1 mRNA (PMID 32699268)
- [Air Pollutants results in increased abundance of [Acrolein co-treated with methacrylaldehyde co-treated with alpha-pinene co-treated with Ozone]] which results in increased expression of UIMC1 mRNA (PMID 32699268)
- [Air Pollutants results in increased abundance of Ozone] which affects the expression of UIMC1 mRNA (PMID 35430440)
- [Volatile Organic Compounds co-treated with Ozone] results in increased expression of UIMC1 mRNA (PMID 32699268)
- [Air Pollutants results in increased abundance of Ozone] which affects the expression of ULK1 mRNA (PMID 35430440)
- [Air Pollutants results in increased abundance of Ozone] which affects the expression of ULK4 mRNA (PMID 35430440)
- [Air Pollutants results in increased abundance of Ozone] which affects the expression of UMAD1 mRNA (PMID 35430440)
- [Air Pollutants results in increased abundance of Ozone] which affects the expression of UMODL1 mRNA (PMID 35430440)
- [Acrolein co-treated with methacrylaldehyde co-treated with alpha-pinene co-treated with Ozone] results in increased oxidation of UNC13D mRNA (PMID 32699268)
- [Air Pollutants results in increased abundance of [Acrolein co-treated with methacrylaldehyde co-treated with alpha-pinene co-treated with Ozone]] which results in increased oxidation of UNC13D mRNA (PMID 32699268)
- [Air Pollutants results in increased abundance of Ozone] which affects the expression of UNC13D mRNA (PMID 35430440)
- [Volatile Organic Compounds co-treated with Ozone] results in increased oxidation of UNC13D mRNA (PMID 32699268)
- [Air Pollutants results in increased abundance of Ozone] which affects the expression of UNC50 mRNA (PMID 35430440)
- [Acrolein co-treated with methacrylaldehyde co-treated with alpha-pinene co-treated with Ozone] results in increased oxidation of UNC5D mRNA (PMID 32699268)
- [Air Pollutants results in increased abundance of [Acrolein co-treated with methacrylaldehyde co-treated with alpha-pinene co-treated with Ozone]] which results in increased oxidation of UNC5D mRNA (PMID 32699268)
- [Volatile Organic Compounds co-treated with Ozone] results in increased oxidation of UNC5D mRNA (PMID 32699268)
- [Air Pollutants results in increased abundance of Ozone] which affects the expression of UNKL mRNA (PMID 35430440)
- [Air Pollutants results in increased abundance of Ozone] which affects the expression of UPF1 mRNA (PMID 35430440)
- [[Ozone results in increased oxidation of dimethylselenide] which results in increased expression of UPK1A-AS1 mRNA] which results in increased expression of UPK1A mRNA (PMID 33656867)
- [Ozone results in increased oxidation of dimethylselenide] which results in increased expression of UPK1A-AS1 mRNA (PMID 33656867)
- [Air Pollutants results in increased abundance of Ozone] which affects the expression of UPK3B mRNA (PMID 35430440)
- [Acrolein co-treated with methacrylaldehyde co-treated with alpha-pinene co-treated with Ozone] results in increased oxidation of UPRT mRNA (PMID 32699268)
- [Air Pollutants results in increased abundance of [Acrolein co-treated with methacrylaldehyde co-treated with alpha-pinene co-treated with Ozone]] which results in increased oxidation of UPRT mRNA (PMID 32699268)
- [Volatile Organic Compounds co-treated with Ozone] results in increased oxidation of UPRT mRNA (PMID 32699268)
- [Acrolein co-treated with methacrylaldehyde co-treated with Ozone] results in increased oxidation of UQCC1 mRNA (PMID 32845096)
- [Air Pollutants results in increased abundance of Ozone] which affects the expression of UQCC1 mRNA (PMID 35430440)
- [Acrolein co-treated with methacrylaldehyde co-treated with alpha-pinene co-treated with Ozone] results in increased oxidation of UQCRC1 mRNA (PMID 32699268)
- [Air Pollutants results in increased abundance of [Acrolein co-treated with methacrylaldehyde co-treated with alpha-pinene co-treated with Ozone]] which results in increased oxidation of UQCRC1 mRNA (PMID 32699268)
- [Volatile Organic Compounds co-treated with Ozone] results in increased oxidation of UQCRC1 mRNA (PMID 32699268)
- [Acrolein co-treated with methacrylaldehyde co-treated with alpha-pinene co-treated with Ozone] results in increased oxidation of UQCRC2 mRNA (PMID 32699268)
- [Air Pollutants results in increased abundance of [Acrolein co-treated with methacrylaldehyde co-treated with alpha-pinene co-treated with Ozone]] which results in increased oxidation of UQCRC2 mRNA (PMID 32699268)
- [Air Pollutants results in increased abundance of Ozone] which affects the expression of UQCRC2 mRNA (PMID 35430440)
- [Volatile Organic Compounds co-treated with Ozone] results in increased oxidation of UQCRC2 mRNA (PMID 32699268)
- [Acrolein co-treated with methacrylaldehyde co-treated with alpha-pinene co-treated with Ozone] results in increased oxidation of USP11 mRNA (PMID 32699268)
- [Air Pollutants results in increased abundance of [Acrolein co-treated with methacrylaldehyde co-treated with alpha-pinene co-treated with Ozone]] which results in increased oxidation of USP11 mRNA (PMID 32699268)
- [Volatile Organic Compounds co-treated with Ozone] results in increased oxidation of USP11 mRNA (PMID 32699268)
- [Acrolein co-treated with methacrylaldehyde co-treated with alpha-pinene co-treated with Ozone] results in decreased expression of and results in increased oxidation of USP19 mRNA (PMID 32699268)
- [Acrolein co-treated with methacrylaldehyde co-treated with Ozone] results in increased expression of USP19 mRNA (PMID 32845096)
- [Air Pollutants results in increased abundance of [Acrolein co-treated with methacrylaldehyde co-treated with alpha-pinene co-treated with Ozone]] which results in decreased expression of and results in increased oxidation of USP19 mRNA (PMID 32699268)
- [Air Pollutants results in increased abundance of Ozone] which affects the expression of USP19 mRNA (PMID 35430440)
- [Volatile Organic Compounds co-treated with Ozone] results in decreased expression of and results in increased oxidation of USP19 mRNA (PMID 32699268)
- [Acrolein co-treated with methacrylaldehyde co-treated with alpha-pinene co-treated with Ozone] results in increased oxidation of USP21 mRNA (PMID 32699268)
- [Air Pollutants results in increased abundance of [Acrolein co-treated with methacrylaldehyde co-treated with alpha-pinene co-treated with Ozone]] which results in increased oxidation of USP21 mRNA (PMID 32699268)
- [Volatile Organic Compounds co-treated with Ozone] results in increased oxidation of USP21 mRNA (PMID 32699268)
- [Acrolein co-treated with methacrylaldehyde co-treated with alpha-pinene co-treated with Ozone] results in decreased expression of and results in increased oxidation of USP22 mRNA (PMID 32699268)
- [Acrolein co-treated with methacrylaldehyde co-treated with Ozone] results in increased oxidation of USP22 mRNA (PMID 32845096)
- [Air Pollutants results in increased abundance of [Acrolein co-treated with methacrylaldehyde co-treated with alpha-pinene co-treated with Ozone]] which results in decreased expression of and results in increased oxidation of USP22 mRNA (PMID 32699268)
- [Volatile Organic Compounds co-treated with Ozone] results in decreased expression of and results in increased oxidation of USP22 mRNA (PMID 32699268)
- [Acrolein co-treated with methacrylaldehyde co-treated with alpha-pinene co-treated with Ozone] results in increased oxidation of USP25 mRNA (PMID 32699268)
- [Air Pollutants results in increased abundance of [Acrolein co-treated with methacrylaldehyde co-treated with alpha-pinene co-treated with Ozone]] which results in increased oxidation of USP25 mRNA (PMID 32699268)
- [Volatile Organic Compounds co-treated with Ozone] results in increased oxidation of USP25 mRNA (PMID 32699268)
- [Air Pollutants results in increased abundance of Ozone] which affects the expression of USP3 mRNA (PMID 35430440)
- [Acrolein co-treated with methacrylaldehyde co-treated with alpha-pinene co-treated with Ozone] results in increased oxidation of USP39 mRNA (PMID 32699268)
- [Air Pollutants results in increased abundance of [Acrolein co-treated with methacrylaldehyde co-treated with alpha-pinene co-treated with Ozone]] which results in increased oxidation of USP39 mRNA (PMID 32699268)
- [Volatile Organic Compounds co-treated with Ozone] results in increased oxidation of USP39 mRNA (PMID 32699268)
- [Acrolein co-treated with methacrylaldehyde co-treated with alpha-pinene co-treated with Ozone] results in increased oxidation of USP40 mRNA (PMID 32699268)
- [Acrolein co-treated with methacrylaldehyde co-treated with Ozone] results in decreased expression of and results in increased oxidation of USP40 mRNA (PMID 32845096)
- [Air Pollutants results in increased abundance of [Acrolein co-treated with methacrylaldehyde co-treated with alpha-pinene co-treated with Ozone]] which results in increased oxidation of USP40 mRNA (PMID 32699268)
- [Volatile Organic Compounds co-treated with Ozone] results in increased oxidation of USP40 mRNA (PMID 32699268)
- [Acrolein co-treated with methacrylaldehyde co-treated with alpha-pinene co-treated with Ozone] results in increased oxidation of USP45 mRNA (PMID 32699268)
- [Air Pollutants results in increased abundance of [Acrolein co-treated with methacrylaldehyde co-treated with alpha-pinene co-treated with Ozone]] which results in increased oxidation of USP45 mRNA (PMID 32699268)
- [Volatile Organic Compounds co-treated with Ozone] results in increased oxidation of USP45 mRNA (PMID 32699268)
- [Air Pollutants results in increased abundance of Ozone] which affects the expression of USP5 mRNA (PMID 35430440)
- [Air Pollutants results in increased abundance of Ozone] which affects the expression of UTP11 mRNA (PMID 35430440)
- [Acrolein co-treated with methacrylaldehyde co-treated with alpha-pinene co-treated with Ozone] results in increased oxidation of UTP14C mRNA (PMID 32699268)
- [Air Pollutants results in increased abundance of [Acrolein co-treated with methacrylaldehyde co-treated with alpha-pinene co-treated with Ozone]] which results in increased oxidation of UTP14C mRNA (PMID 32699268)
- [Volatile Organic Compounds co-treated with Ozone] results in increased oxidation of UTP14C mRNA (PMID 32699268)
- [Air Pollutants results in increased abundance of Ozone] which affects the expression of UTRN mRNA (PMID 35430440)
- [Air Pollutants results in increased abundance of Ozone] which affects the expression of UVSSA mRNA (PMID 35430440)
- [Acrolein co-treated with methacrylaldehyde co-treated with alpha-pinene co-treated with Ozone] results in decreased expression of VANGL1 mRNA (PMID 32699268)
- [Air Pollutants results in increased abundance of [Acrolein co-treated with methacrylaldehyde co-treated with alpha-pinene co-treated with Ozone]] which results in decreased expression of VANGL1 mRNA (PMID 32699268)
- [Volatile Organic Compounds co-treated with Ozone] results in decreased expression of VANGL1 mRNA (PMID 32699268)
- [Acrolein co-treated with methacrylaldehyde co-treated with alpha-pinene co-treated with Ozone] results in decreased expression of VAPA mRNA (PMID 32699268)
- [Air Pollutants results in increased abundance of [Acrolein co-treated with methacrylaldehyde co-treated with alpha-pinene co-treated with Ozone]] which results in decreased expression of VAPA mRNA (PMID 32699268)
- [Volatile Organic Compounds co-treated with Ozone] results in decreased expression of VAPA mRNA (PMID 32699268)
- [Acrolein co-treated with methacrylaldehyde co-treated with Ozone] results in increased expression of VARS mRNA (PMID 32845096)
- [Acrolein co-treated with methacrylaldehyde co-treated with alpha-pinene co-treated with Ozone] results in increased oxidation of VAT1 mRNA (PMID 32699268)
- [Air Pollutants results in increased abundance of [Acrolein co-treated with methacrylaldehyde co-treated with alpha-pinene co-treated with Ozone]] which results in increased oxidation of VAT1 mRNA (PMID 32699268)
- [Volatile Organic Compounds co-treated with Ozone] results in increased oxidation of VAT1 mRNA (PMID 32699268)
- [Air Pollutants results in increased abundance of Ozone] which affects the expression of VAV3 mRNA (PMID 35430440)
- [Acrolein co-treated with methacrylaldehyde co-treated with alpha-pinene co-treated with Ozone] results in increased expression of VCF1 mRNA (PMID 32699268)
- [Air Pollutants results in increased abundance of [Acrolein co-treated with methacrylaldehyde co-treated with alpha-pinene co-treated with Ozone]] which results in increased expression of VCF1 mRNA (PMID 32699268)
- [Volatile Organic Compounds co-treated with Ozone] results in increased expression of VCF1 mRNA (PMID 32699268)
- [Acrolein co-treated with methacrylaldehyde co-treated with alpha-pinene co-treated with Ozone] results in increased expression of VCL mRNA (PMID 32699268)
- [Air Pollutants results in increased abundance of [Acrolein co-treated with methacrylaldehyde co-treated with alpha-pinene co-treated with Ozone]] which results in increased expression of VCL mRNA (PMID 32699268)
- [Volatile Organic Compounds co-treated with Ozone] results in increased expression of VCL mRNA (PMID 32699268)
- [Air Pollutants results in increased abundance of Ozone] which affects the expression of VCPKMT mRNA (PMID 35430440)
- [Acrolein co-treated with methacrylaldehyde co-treated with alpha-pinene co-treated with Ozone] results in decreased expression of VEGFA mRNA (PMID 32699268)
- [Air Pollutants results in increased abundance of [Acrolein co-treated with methacrylaldehyde co-treated with alpha-pinene co-treated with Ozone]] which results in decreased expression of VEGFA mRNA (PMID 32699268)
- Aripiprazole promotes the reaction [Ozone results in increased expression of VEGFA mRNA] (PMID 31476115)
- [Volatile Organic Compounds co-treated with Ozone] results in decreased expression of VEGFA mRNA (PMID 32699268)
- [Air Pollutants results in increased abundance of Ozone] which affects the expression of VENTX mRNA (PMID 35430440)
- [Air Pollutants results in increased abundance of Ozone] which affects the expression of VEZF1 mRNA (PMID 35430440)
- [Acrolein co-treated with methacrylaldehyde co-treated with Ozone] results in increased oxidation of VIM mRNA (PMID 32845096)
- [Air Pollutants results in increased abundance of Ozone] which results in increased expression of VIM mRNA (PMID 29791759)
- [Acrolein co-treated with methacrylaldehyde co-treated with alpha-pinene co-treated with Ozone] results in increased expression of VMA21 mRNA (PMID 32699268)
- [Air Pollutants results in increased abundance of [Acrolein co-treated with methacrylaldehyde co-treated with alpha-pinene co-treated with Ozone]] which results in increased expression of VMA21 mRNA (PMID 32699268)
- [Air Pollutants results in increased abundance of Ozone] which affects the expression of VMA21 mRNA (PMID 35430440)
- [Volatile Organic Compounds co-treated with Ozone] results in increased expression of VMA21 mRNA (PMID 32699268)
- [Air Pollutants results in increased abundance of Ozone] which affects the expression of VMAC mRNA (PMID 35430440)
- [Air Pollutants results in increased abundance of Ozone] which affects the expression of VNN2 mRNA (PMID 35430440)
- [Acrolein co-treated with methacrylaldehyde co-treated with alpha-pinene co-treated with Ozone] results in increased oxidation of VOPP1 mRNA (PMID 32699268)
- [Acrolein co-treated with methacrylaldehyde co-treated with Ozone] results in increased oxidation of VOPP1 mRNA (PMID 32845096)
- [Air Pollutants results in increased abundance of [Acrolein co-treated with methacrylaldehyde co-treated with alpha-pinene co-treated with Ozone]] which results in increased oxidation of VOPP1 mRNA (PMID 32699268)
- [Volatile Organic Compounds co-treated with Ozone] results in increased oxidation of VOPP1 mRNA (PMID 32699268)
- [Air Pollutants results in increased abundance of Ozone] which affects the expression of VPS13B mRNA (PMID 35430440)
- [Acrolein co-treated with methacrylaldehyde co-treated with Ozone] results in increased expression of VPS13D mRNA (PMID 32845096)
- [Air Pollutants results in increased abundance of Ozone] which affects the expression of VPS26B mRNA (PMID 35430440)
- [Acrolein co-treated with methacrylaldehyde co-treated with alpha-pinene co-treated with Ozone] results in increased expression of and results in increased oxidation of VPS28 mRNA (PMID 32699268)
- [Air Pollutants results in increased abundance of [Acrolein co-treated with methacrylaldehyde co-treated with alpha-pinene co-treated with Ozone]] which results in increased expression of and results in increased oxidation of VPS28 mRNA (PMID 32699268)
- [Volatile Organic Compounds co-treated with Ozone] results in increased expression of and results in increased oxidation of VPS28 mRNA (PMID 32699268)
- [Air Pollutants results in increased abundance of Ozone] which affects the expression of VPS29 mRNA (PMID 35430440)
- [Acrolein co-treated with methacrylaldehyde co-treated with alpha-pinene co-treated with Ozone] results in increased oxidation of VPS33A mRNA (PMID 32699268)
- [Air Pollutants results in increased abundance of [Acrolein co-treated with methacrylaldehyde co-treated with alpha-pinene co-treated with Ozone]] which results in increased oxidation of VPS33A mRNA (PMID 32699268)
- [Air Pollutants results in increased abundance of Ozone] which affects the expression of VPS33A mRNA (PMID 35430440)
- [Volatile Organic Compounds co-treated with Ozone] results in increased oxidation of VPS33A mRNA (PMID 32699268)
- [Acrolein co-treated with methacrylaldehyde co-treated with alpha-pinene co-treated with Ozone] results in increased oxidation of VPS33B mRNA (PMID 32699268)
- [Air Pollutants results in increased abundance of [Acrolein co-treated with methacrylaldehyde co-treated with alpha-pinene co-treated with Ozone]] which results in increased oxidation of VPS33B mRNA (PMID 32699268)
- [Volatile Organic Compounds co-treated with Ozone] results in increased oxidation of VPS33B mRNA (PMID 32699268)
- [Air Pollutants results in increased abundance of Ozone] which affects the expression of VPS37B mRNA (PMID 35430440)
- [Air Pollutants results in increased abundance of Ozone] which affects the expression of VPS37C mRNA (PMID 35430440)
- [Acrolein co-treated with methacrylaldehyde co-treated with alpha-pinene co-treated with Ozone] results in increased oxidation of VPS41 mRNA (PMID 32699268)
- [Air Pollutants results in increased abundance of [Acrolein co-treated with methacrylaldehyde co-treated with alpha-pinene co-treated with Ozone]] which results in increased oxidation of VPS41 mRNA (PMID 32699268)
- [Volatile Organic Compounds co-treated with Ozone] results in increased oxidation of VPS41 mRNA (PMID 32699268)
- [Acrolein co-treated with methacrylaldehyde co-treated with alpha-pinene co-treated with Ozone] results in decreased expression of and results in increased oxidation of VPS8 mRNA (PMID 32699268)
- [Air Pollutants results in increased abundance of [Acrolein co-treated with methacrylaldehyde co-treated with alpha-pinene co-treated with Ozone]] which results in decreased expression of and results in increased oxidation of VPS8 mRNA (PMID 32699268)
- [Volatile Organic Compounds co-treated with Ozone] results in decreased expression of and results in increased oxidation of VPS8 mRNA (PMID 32699268)
- [Air Pollutants results in increased abundance of Ozone] which affects the expression of VPS9D1 mRNA (PMID 35430440)
- [Air Pollutants results in increased abundance of Ozone] which affects the expression of VSTM1 mRNA (PMID 35430440)
- [Air Pollutants results in increased abundance of Ozone] which affects the expression of VTI1A mRNA (PMID 35430440)
- [Air Pollutants results in increased abundance of Ozone] which affects the methylation of VTRNA2-1 gene (PMID 35835166)
- [Air Pollutants results in increased abundance of Ozone] which affects the expression of VWCE mRNA (PMID 35430440)
- [Air Pollutants results in increased abundance of Ozone] which affects the expression of WAS mRNA (PMID 35430440)
- [Acrolein co-treated with methacrylaldehyde co-treated with alpha-pinene co-treated with Ozone] results in decreased expression of WASF1 mRNA (PMID 32699268)
- [Air Pollutants results in increased abundance of [Acrolein co-treated with methacrylaldehyde co-treated with alpha-pinene co-treated with Ozone]] which results in decreased expression of WASF1 mRNA (PMID 32699268)
- [Volatile Organic Compounds co-treated with Ozone] results in decreased expression of WASF1 mRNA (PMID 32699268)
- [Acrolein co-treated with methacrylaldehyde co-treated with alpha-pinene co-treated with Ozone] results in decreased expression of WASH5P mRNA (PMID 32699268)
- [Air Pollutants results in increased abundance of [Acrolein co-treated with methacrylaldehyde co-treated with alpha-pinene co-treated with Ozone]] which results in decreased expression of WASH5P mRNA (PMID 32699268)
- [Volatile Organic Compounds co-treated with Ozone] results in decreased expression of WASH5P mRNA (PMID 32699268)
- [Acrolein co-treated with methacrylaldehyde co-treated with alpha-pinene co-treated with Ozone] results in increased oxidation of WASHC2A mRNA (PMID 32699268)
- [Air Pollutants results in increased abundance of [Acrolein co-treated with methacrylaldehyde co-treated with alpha-pinene co-treated with Ozone]] which results in increased oxidation of WASHC2A mRNA (PMID 32699268)
- [Volatile Organic Compounds co-treated with Ozone] results in increased oxidation of WASHC2A mRNA (PMID 32699268)
- [Acrolein co-treated with methacrylaldehyde co-treated with alpha-pinene co-treated with Ozone] results in increased oxidation of WASHC2C mRNA (PMID 32699268)
- [Air Pollutants results in increased abundance of [Acrolein co-treated with methacrylaldehyde co-treated with alpha-pinene co-treated with Ozone]] which results in increased oxidation of WASHC2C mRNA (PMID 32699268)
- [Volatile Organic Compounds co-treated with Ozone] results in increased oxidation of WASHC2C mRNA (PMID 32699268)
- [Acrolein co-treated with methacrylaldehyde co-treated with alpha-pinene co-treated with Ozone] results in increased oxidation of WASHC3 mRNA (PMID 32699268)
- [Air Pollutants results in increased abundance of [Acrolein co-treated with methacrylaldehyde co-treated with alpha-pinene co-treated with Ozone]] which results in increased oxidation of WASHC3 mRNA (PMID 32699268)
- [Volatile Organic Compounds co-treated with Ozone] results in increased oxidation of WASHC3 mRNA (PMID 32699268)
- [Acrolein co-treated with methacrylaldehyde co-treated with alpha-pinene co-treated with Ozone] results in decreased expression of WDCP mRNA (PMID 32699268)
- [Air Pollutants results in increased abundance of [Acrolein co-treated with methacrylaldehyde co-treated with alpha-pinene co-treated with Ozone]] which results in decreased expression of WDCP mRNA (PMID 32699268)
- [Volatile Organic Compounds co-treated with Ozone] results in decreased expression of WDCP mRNA (PMID 32699268)
- [Acrolein co-treated with methacrylaldehyde co-treated with Ozone] results in increased oxidation of WDFY1 mRNA (PMID 32845096)
- [Acrolein co-treated with methacrylaldehyde co-treated with alpha-pinene co-treated with Ozone] results in decreased expression of WDFY2 mRNA (PMID 32699268)
- [Air Pollutants results in increased abundance of [Acrolein co-treated with methacrylaldehyde co-treated with alpha-pinene co-treated with Ozone]] which results in decreased expression of WDFY2 mRNA (PMID 32699268)
- [Volatile Organic Compounds co-treated with Ozone] results in decreased expression of WDFY2 mRNA (PMID 32699268)
- [Air Pollutants results in increased abundance of Ozone] which affects the expression of WDFY4 mRNA (PMID 35430440)
- [Acrolein co-treated with methacrylaldehyde co-treated with alpha-pinene co-treated with Ozone] results in increased expression of and results in increased oxidation of WDR1 mRNA (PMID 32699268)
- [Air Pollutants results in increased abundance of [Acrolein co-treated with methacrylaldehyde co-treated with alpha-pinene co-treated with Ozone]] which results in increased expression of and results in increased oxidation of WDR1 mRNA (PMID 32699268)
- [Volatile Organic Compounds co-treated with Ozone] results in increased expression of and results in increased oxidation of WDR1 mRNA (PMID 32699268)
- [Acrolein co-treated with methacrylaldehyde co-treated with alpha-pinene co-treated with Ozone] results in increased oxidation of WDR11 mRNA (PMID 32699268)
- [Air Pollutants results in increased abundance of [Acrolein co-treated with methacrylaldehyde co-treated with alpha-pinene co-treated with Ozone]] which results in increased oxidation of WDR11 mRNA (PMID 32699268)
- [Volatile Organic Compounds co-treated with Ozone] results in increased oxidation of WDR11 mRNA (PMID 32699268)
- [Acrolein co-treated with methacrylaldehyde co-treated with alpha-pinene co-treated with Ozone] results in increased oxidation of WDR13 mRNA (PMID 32699268)
- [Air Pollutants results in increased abundance of [Acrolein co-treated with methacrylaldehyde co-treated with alpha-pinene co-treated with Ozone]] which results in increased oxidation of WDR13 mRNA (PMID 32699268)
- [Volatile Organic Compounds co-treated with Ozone] results in increased oxidation of WDR13 mRNA (PMID 32699268)
- [Acrolein co-treated with methacrylaldehyde co-treated with alpha-pinene co-treated with Ozone] results in increased oxidation of WDR18 mRNA (PMID 32699268)
- [Air Pollutants results in increased abundance of [Acrolein co-treated with methacrylaldehyde co-treated with alpha-pinene co-treated with Ozone]] which results in increased oxidation of WDR18 mRNA (PMID 32699268)
- [Volatile Organic Compounds co-treated with Ozone] results in increased oxidation of WDR18 mRNA (PMID 32699268)
- [Acrolein co-treated with methacrylaldehyde co-treated with alpha-pinene co-treated with Ozone] affects the expression of WDR37 mRNA (PMID 32699268)
- [Acrolein co-treated with methacrylaldehyde co-treated with Ozone] affects the expression of WDR37 mRNA (PMID 32845096)
- [Air Pollutants results in increased abundance of [Acrolein co-treated with methacrylaldehyde co-treated with alpha-pinene co-treated with Ozone]] which affects the expression of WDR37 mRNA (PMID 32699268)
- [Air Pollutants results in increased abundance of Ozone] which affects the expression of WDR37 mRNA (PMID 35430440)
- [Volatile Organic Compounds co-treated with Ozone] affects the expression of WDR37 mRNA (PMID 32699268)
- [Acrolein co-treated with methacrylaldehyde co-treated with alpha-pinene co-treated with Ozone] results in increased expression of WDR4 mRNA (PMID 32699268)
- [Air Pollutants results in increased abundance of [Acrolein co-treated with methacrylaldehyde co-treated with alpha-pinene co-treated with Ozone]] which results in increased expression of WDR4 mRNA (PMID 32699268)
- [Volatile Organic Compounds co-treated with Ozone] results in increased expression of WDR4 mRNA (PMID 32699268)
- [Acrolein co-treated with methacrylaldehyde co-treated with alpha-pinene co-treated with Ozone] results in increased oxidation of WDR43 mRNA (PMID 32699268)
- [Acrolein co-treated with methacrylaldehyde co-treated with Ozone] results in increased oxidation of WDR43 mRNA (PMID 32845096)
- [Air Pollutants results in increased abundance of [Acrolein co-treated with methacrylaldehyde co-treated with alpha-pinene co-treated with Ozone]] which results in increased oxidation of WDR43 mRNA (PMID 32699268)
- [Volatile Organic Compounds co-treated with Ozone] results in increased oxidation of WDR43 mRNA (PMID 32699268)
- [Acrolein co-treated with methacrylaldehyde co-treated with alpha-pinene co-treated with Ozone] results in decreased expression of WDR44 mRNA (PMID 32699268)
- [Air Pollutants results in increased abundance of [Acrolein co-treated with methacrylaldehyde co-treated with alpha-pinene co-treated with Ozone]] which results in decreased expression of WDR44 mRNA (PMID 32699268)
- [Volatile Organic Compounds co-treated with Ozone] results in decreased expression of WDR44 mRNA (PMID 32699268)
- [Air Pollutants results in increased abundance of Ozone] which affects the expression of WDR45 mRNA (PMID 35430440)
- [Acrolein co-treated with methacrylaldehyde co-treated with alpha-pinene co-treated with Ozone] results in increased oxidation of WDR45B mRNA (PMID 32699268)
